# PGA4
Organism: Homo sapiens
Identifier: P0DJD7
Protein name: Pepsin A-4

Regulation collected from pathway and interaction resources:
1. AR (Androgen receptor) regulates transcription of PGA4 [HTRIdb; PMID 20610535]

Intercellular roles and location: intracellular, secreted